2-methoxy-6-polyprenylphenol 4-hydroxylase
Rhea reaction RHEA:81283

Enzyme classification: EC 1.14.15.46, 2-methoxy-6-polyprenylphenol 4-hydroxylase
Equation: 2-methoxy-6-(all-trans-heptaprenyl)phenol + 2 reduced [2Fe-2S]-[ferredoxin] + O2 + 2 H(+) = 2-methoxy-6-(all-trans-heptaprenyl)benzene-1,4-diol + 2 oxidized [2Fe-2S]-[ferredoxin] + H2O
Left side:
- 2-methoxy-6-(all-trans-heptaprenyl)phenol: CHEBI:84521; formula C42H64O2, charge 0; SMILES COc1cccc(C/C=C(\C)CC/C=C(\C)CC/C=C(\C)CC/C=C(\C)CC/C=C(\C)CC/C=C(\C)CCC=C(C)C)c1O
- O2 [dioxygen]: CHEBI:15379; formula O2, charge 0; SMILES O=O
- 2 x reduced [2Fe-2S]-[ferredoxin]: GENERIC:10001; reactive part [2Fe-2S](1+) (CHEBI:33738)
- 2 x H(+) [hydron]: CHEBI:15378; formula H, charge 1; SMILES [H+]
Right side:
- 2-methoxy-6-(all-trans-heptaprenyl)benzene-1,4-diol [2-methoxy-6-all-trans-heptaprenylhydroquinone]: CHEBI:84528; formula C42H64O3, charge 0; SMILES COc1cc(O)cc(C/C=C(\C)CC/C=C(\C)CC/C=C(\C)CC/C=C(\C)CC/C=C(\C)CC/C=C(\C)CCC=C(C)C)c1O
- H2O [water]: CHEBI:15377; formula H2O, charge 0; SMILES O
- 2 x oxidized [2Fe-2S]-[ferredoxin]: GENERIC:10000; reactive part [2Fe-2S](2+) (CHEBI:33737)
Reaction SMILES (left to right): COC1=C(O)C(C/C=C(\C)CC/C=C(\C)CC/C=C(\C)CC/C=C(\C)CC/C=C(\C)CC/C=C(\C)CCC=C(C)C)=CC=C1.S1[Fe]S[Fe+]1.S1[Fe]S[Fe+]1.O=O.[H+].[H+]>>COC1=C(O)C(C/C=C(\C)CC/C=C(\C)CC/C=C(\C)CC/C=C(\C)CC/C=C(\C)CC/C=C(\C)CCC=C(C)C)=CC(O)=C1.S1[Fe+]S[Fe+]1.S1[Fe+]S[Fe+]1.[H]O[H]
Status: approved, chemically balanced.
Gene Ontology function: GO:0120538 2-methoxy-6-polyprenolphenol 4-hydroxylase activity
Cross-references: MetaCyc RXN-9226
Specific form of: a 2-methoxy-6-(all-trans-polyprenyl)phenol + 2 reduced [2Fe-2S]-[ferredoxin] + O2 + 2 H(+) = a 2-methoxy-6-(all-trans-polyprenyl)benzene-1,4-diol + 2 oxidized [2Fe-2S]-[ferredoxin] + H2O (RHEA:81183)

Literature: PMID:38425362
